Reaction: Isopentenyl adenosine + H2O <=> N6-(Delta2-Isopentenyl)-adenine + D-Ribose
KEGG reaction R08072

[Equation]
Isopentenyl adenosine + H2O <=> N6-(Delta2-Isopentenyl)-adenine + D-Ribose

[Compounds]
  H2O (C00001, H2O)
  D-Ribose (C00121, C5H10O5)
  N6-(Delta2-Isopentenyl)-adenine (C04083, C10H13N5)
  Isopentenyl adenosine (C16427, C15H21N5O4)

[Substrate-product pairs]
  N6-(Delta2-Isopentenyl)-adenine / Isopentenyl adenosine (RC00063)
  D-Ribose / Isopentenyl adenosine (RC00318)

[Pathways]
  Zeatin biosynthesis (map00908)
  Biosynthesis of secondary metabolites (map01110)
